Glycine biosynthesis in Herpetosiphon aurantiacus (strain ATCC 23779 / DSM 785 / 114-95)

Class: Amino-acid biosynthesis

Sub-pathway: glycine from L-serine
Step 1 of 1: Serine hydroxymethyltransferase, gene glyA (Haur_0851), UniProt A9AYB7, EC 2.1.2.1
  (6R)-5,10-methylene-5,6,7,8-tetrahydrofolate + glycine + H2O = (6S)-5,6,7,8-tetrahydrofolate + L-serine [RHEA:15481]
  Cofactors: pyridoxal 5'-phosphate
  Location: Cytoplasm
  Function: Catalyzes the reversible interconversion of serine and glycine with tetrahydrofolate (THF) serving as the one-carbon carrier. This reaction serves as the major source of one-carbon groups required for the biosynthesis of purines, thymidylate, methionine, and other important biomolecules. Also exhibits THF-independent aldolase activity toward beta-hydroxyamino acids, producing glycine and aldehydes, via a retro-aldol mechanism.
  Evidence for the pathway: by sequence model
